H2AC18 (histone cluster 2, H2aa3)
Signalling relations curated in SPIKE. Organism: Homo sapiens.

- Interacts with: RCC1 (IP) [PMID 16189514]; UBE2H (IP) [PMID 16189514]; GRB2 (Y2H) [PMID 17145710]